The Nucleobase:Cation Symporter-1 (NCS1) Family (TC 2.A.39)
===========================================================

Transporter Classification Database family. Class 2: Electrochemical Potential-driven Transporters; subclass 2.A: Porters (uniporters, symporters, antiporters). Superfamily: APC Superfamily.

The NCS1 family consists of over 1000 currently sequenced proteins derived from Gram-negative and Gram-positive bacteria, archaea, yeast, fungi and plants. The bacterial and yeast proteins are widely divergent and do not cluster closely on the NCS1 family phylogenetic tree. B. subtilis possesses two paralogues of the NCS1 family, and S. cerevisiae has several. Two of the yeast proteins (Dal4 and Fur4) cluster tightly together, and three other S. cerevisiae proteins, one of which is the thiamin permease, Thi10, and another of which is the nicotinamide riboside transporter, Nrt1 (Belenky et al., 2008), also cluster tightly together. The latter three proteins are likely to be closely-related thiamin permease isoforms. The yeast cytosine-purine and vitamin B6 transporters cluster loosely together (24% identity; e-50 (Stolz and Vielreicher, 2003). The bacterial proteins are derived from several Gram-negative and Gram-positive species. These proteins exhibit limited sequence similarity with the xanthine permease, PbuX, of Bacillus subtilis which is a member of the NCS2 family. The two families are therefore probably related.

Proteins of the NCS1 family are 419-635 amino acyl residues long and possess twelve putative transmembrane α-helical spanners (TMSs). At least some of them have been shown to function in uptake by substrate:H+ symport. In these respects, and with respect to substrate specificity, these proteins resemble the symporters of the NCS2 family, providing further evidence that the two families represent distant constituents of a single superfamily. The two families probably arose by an early gene duplication event that occurred long before divergence of the three major kingdoms of life. It is possible that they are distant constituents of the MFS (2.A.1).

The nucleobase-cation-symport-1 (NCS1) transporters are essential components of salvage pathways for nucleobases and related metabolites. Weyand et al. 2008 reported the 2.85-angstrom resolution structure of the NCS1 benzyl-hydantoin transporter, Mhp1, from Microbacterium liquefaciens.

Mhp1 contains 12 transmembrane helices, 10 of which are arranged in two inverted repeats of five helices. The structures of the outward-facing open and substrate-bound occluded conformations were solved, showing how the outward-facing cavity closes upon binding of substrate.

Comparisons with the leucine transporter LeuT(Aa) and the galactose transporter vSGLT reveal that the outward- and inward-facing cavities are symmetrically arranged on opposite sides of the membrane. The reciprocal opening and closing of these cavities is synchronized by the inverted repeat helices 3 and 8, providing the structural basis of the alternating access model for membrane transport (Weyand et al. 2008).

NCS1 proteins are H+/Na+ symporters specific for the uptake of purines, pyrimidines and related metabolites. Krypotou et al. 2015 studied the origin, diversification and substrate specificities of fungal NCS1 transporters, suggesting that the two fungal NCS1 subfamilies, Fur and Fcy, and plant homologues, originated through independent horizontal transfers from prokaryotes. Expansion by gene duplication led to functional diversification of fungal NCS1 porters. They characterized all Fur proteins in Aspergillus nidulans.

Homology modelling, substrate docking, molecular dynamics and systematic mutational analysis in three Fur transporters with distinct specificities identified residues critical for function and specificity, located within a major substrate binding site, in transmembrane segments TMS1, TMS3, TMS6 and TMS8. They predicted and confirmed that residues determining substrate specificity are located not only in the major substrate binding site, but also in a putative outward-facing selectivity gate. Their evolutionary and structure-function analyses led to the concept that selective channel-like gates may contribute to substrate specificity (Krypotou et al. 2015).

The generalized transport reaction catalyzed by NCS1 family permeases is: Nucleobase or Vitamin (out) + H+ (out) → Nucleobase or Vitamin (in) + H+ (in)